Drug group: Pilsicainide
KEGG drug group DG01257

[Class]
Cardiovascular agent
DG01653  Antiarrhythmics
DG01652  Class I antiarrhythmic agent
DG01650  Class Ic antiarrhythmic agent

[Members]
D08377  Pilsicainide (INN)
D01554  Pilsicainide hydrochloride hydrate (JP18)  <JP>
